Reaction: D-alanine (MNXM1105731) + ATP (MNXM3) + ACP (MNXM740696) = diphosphate (MNXM11) + O-(S-D-alanylpantetheine-4'-phosphoryl)-L-serine residue (MNXM163718) + AMP (MNXM728294)
Not balanced or not checked.
Compounds:
- D-alanine (MNXM1105731; chebi:57416), C3H7NO2, charge 0, SMILES C[C@@H]([NH3+])C(=O)[O-]
- ATP (MNXM3; chebi:30616), C10H12N5O13P3, charge -4, SMILES NC1=NC=NC2=C1N=CN2[C@@H]1O[C@H](COP(=O)([O-])OP(=O)([O-])OP(=O)([O-])[O-])[C@@H](O)[C@H]1O
- ACP (MNXM740696; seedM:cpd11493)
- diphosphate (MNXM11; chebi:33019), HO7P2, charge -3, SMILES [H]OP(=O)([O-])OP(=O)([O-])[O-]
- O-(S-D-alanylpantetheine-4'-phosphoryl)-L-serine residue (MNXM163718; chebi:138620), C17H31N4O9PS*2, charge 0, SMILES [*]N[C@@H](COP(=O)([O-])OCC(C)(C)[C@@H](O)C(=O)NCCC(=O)NCCSC(=O)[C@@H](C)[NH3+])C([*])=O
- AMP (MNXM728294; chebi:456215), C10H12N5O7P, charge -2, SMILES NC1=NC=NC2=C1N=CN2[C@@H]1O[C@H](COP(=O)([O-])[O-])[C@@H](O)[C@H]1O

The same reaction in each source database:
- ModelSEED: ATP + D-Alanine + ACP = PPi + AMP + D-Ala-DltC

Names: D-alanine--[D-alanyl-carrier protein] ligase
EC numbers: 6.2.1.54 (D-alanine--[D-alanyl-carrier protein] ligase)
Source identifiers: ModelSEED rxn47312
MetaNetX MNXR187381
